L-arginine biosynthesis in Streptococcus equi subsp. equi (strain 4047)

Class: Amino-acid biosynthesis

Sub-pathway: carbamoyl phosphate from bicarbonate
Step 1 of 1: Carbamoyl phosphate synthase large chain, gene carB (SEQ_1313), UniProt C0M756, EC 6.3.4.16, 6.3.5.5
  hydrogencarbonate + L-glutamine + 2 ATP + H2O = carbamoyl phosphate + L-glutamate + 2 ADP + phosphate + 2 H(+) [RHEA:18633]
  hydrogencarbonate + NH4(+) + 2 ATP = carbamoyl phosphate + 2 ADP + phosphate + 2 H(+) [RHEA:18029]
  Cofactors: Mg(2+), Mn(2+)
  Evidence for the pathway: by sequence model
